5-dihydrocortisol
Mus musculus, Comparative Toxicogenomics Database, MeSH C018921

Interactions in context:
- AKR1D1 protein alternative form results in increased chemical synthesis of 5-dihydrocortisol (PMID 30928400)
- [AKR1D1 protein alternative form results in increased reduction of Hydrocortisone] which results in increased chemical synthesis of 5-dihydrocortisol (PMID 30928400)
